PARK2 (parkin RBR E3 ubiquitin protein ligase)
Homo sapiens, UbiBrowser, known E3 ligase substrates

E3 family: RING

Substrates (22):
- SNCA (synuclein alpha): Similar to recently conducted studies on alpha-synuclein processing, both macroautophagy and the proteasome participate in parkin degradation, with the proteasome playing the predominant role for normal parkin turnover and macroautophagy being more important in the degradation of aggregated parkin; PMID 17883392
- PTPN5 (protein tyrosine phosphatase non-receptor type 5): PMID 25583483
- PICK1 (protein interacting with PRKCA 1): PMID 17553932
- PSMD4 (proteasome 26S subunit ubiquitin receptor, non-ATPase 4): PMID 19240029
- GPR37 (G protein-coupled receptor 37): The orphan G-protein-coupled receptor 37 (GPR37) is a substrate of parkin, and its insoluble aggregates accumulate in brain tissue samples of Parkinson's disease patients, including Lewy bodies and neurites; PMID 19218498
- ZNF746 (zinc finger protein 746): PMID 21376232
- HSD17B10 (hydroxysteroid 17-beta dehydrogenase 10): PMID 25591737
- SIM2 (SIM bHLH transcription factor 2): In Parkin, the IBR domain has been shown to augment binding of the E2 proteins UbcH7 and UbcH8, and the subsequent ubiquitination of the proteins synphilin-1, Sept5, and SIM2; PMID 17360614
- CCNE1 (cyclin E1): PARK2 mutations in cancer decrease PARK2's E3 ligase activity, compromising its ability to ubiquitinate cyclin E and resulting in mitotic instability; PMID 19946270
- SNCAIP (synuclein alpha interacting protein): Familial mutations in PARK2 disrupt the ubiquitination of SNCAIP and the formation of the ubiquitin-positive inclusions
- RANBP2 (RAN binding protein 2): Furthermore, Parkin controls the intracellular levels of sumoylated HDAC4, as a result of the ubiquitination and degradation of RanBP2; PMID 16332688
- PINK1 (PTEN induced kinase 1): PMID 22724072
- EPS15 (epidermal growth factor receptor pathway substrate 15): PMID 16862145
- IKBKG (inhibitor of nuclear factor kappa B kinase regulatory subunit gamma): PMID 19880420
- PRKN (parkin RBR E3 ubiquitin protein ligase): As wild-type PARK2, but not familial-linked PARK2 mutants, ubiquinates mouse SEPT5 and promotes its degradation, it has been sugested that a deficiency in SEPT5 degradation may contribute to the development of early onset Parkinson disease 2 (PARK2); Inhibits both auto-ubiquitination of PARK2 and ubiquitination of target proteins by PARK2 (By similarity)
- PARK7 (Parkinsonism associated deglycase): TRAF6 promotes atypical ubiquitination of mutant DJ-1 and alpha-synuclein and is localized to Lewy bodies in sporadic Parkinson's disease brains; PMID 20634198
- MFN1 (mitofusin 1): PMID 21615408
- DNM1L (dynamin 1L): PMID 21292769
- NEK2 (NIMA related kinase 2): PMID 26387737
- TUBB (tubulin beta class I): The binding between parkin and tubulin apparently led to increased ubiquitination and accelerated degradation of alpha- and beta-tubulins in HEK293 cells; PMID 12716939
- LIMK1 (LIM domain kinase 1): Furthermore, in the cells co-transfected with parkin and p38, LIMK1 significantly decreased p38-ubiquitination by parkin; PMID 17512523
- AIMP2 (aminoacyl tRNA synthetase complex interacting multifunctional protein 2): Ubiquitinated by PARK2, leading to its degradation by the proteasome
